Organism: Arabidopsis thaliana
Source: AraCyc 15.0

Reaction steps:
1. H+ + L-tryptophan => CO2 + tryptamine (EC 4.1.1.28)
   no enzyme is linked to this step in the database
2. tryptamine + H2O + oxygen => ammonium + indole acetaldehyde + hydrogen peroxide (EC 1.4.3.4)
   no enzyme is linked to this step in the database
3. indole acetaldehyde + oxygen + H2O => H+ + indole-3-acetate + hydrogen peroxide (EC 1.2.3.7)
   enzyme: (indol-3-yl)acetaldehyde:oxygen oxidoreductase, encoded by AT1G04580.1; evidence: computational
   enzyme: indole-3-acetaldehyde oxidase, encoded by AT1G02590.1, AT3G43600.1, AT1G50780.1, AAO4 (AT5G04580.1); evidence: computational
   enzyme: indole-3-acetaldehyde oxidase, encoded by AO1 (AT5G20960.1); inhibited by potassium cyanide; evidence: experimental, PMID 10739959. Note: The optimum pH is 8.0. The maximum enzyme activity is observed at 65 oC. The Km for substrate indole-3-acetaldehyde is 39 uM.
   enzyme: (indol-3-yl)acetaldehyde:oxygen oxidoreductase, encoded by AAO3 (AT2G27150.1); Km indole acetaldehyde 34 µM; evidence: experimental, PMID 10972874

Genes (7): AO4, AT1G02590, AAO2, AT1G50780, AO1, DME, AAO3

The pathway described above is: L-tryptophan degradation VI (via tryptamine)

Identifier: PWY-3181
Pathway class: Alkaloid Biosynthesis; Nitrogen-Containing Secondary Compound Biosynthesis; L-tryptophan Degradation
Linked pathways: tryptamine -> tryptamine + secologanin <=> strictosidine + H2O
Evidence: experimental
References: PMID 4036551

Summary:
Tryptamine is an important molecule in eukaryotes. In mammals, tryptamine is an endogenous neuroactive metabolite of tryptophan, with behavioral, physiological and pharmacological effects [PMID 8098507]. In plants, tryptamine is a merging point of primary and secondary metabolism. Tryptamine, which is derived from tryptophan by the action of tryptophan decarboxylase, provides the indole unit of monoterpenoid-indole and derived alkaloids, many of which are psychoactive [PMID 8868227, 9490777]. Tryptophan decarboxylase has been cloned from Catharanthus roseus, and overexpressed in Nicotiana tabacum; it resulted in high tryptamine levels, and resistance to whitefly [PMID 12228625].

The pathway is widely spread in plants and fungi [PMID 8868227], but little information is available about tryptamine in bacterial metabolism.

Mitoma and Udenfriend [PMID 14423022] have demonstrated that strains of Enterococcus faecalis possess tryptophan decarboxylase activity, transforming tryptophan to tryptamine. However, since their enzyme preparation also had tyrosine and phenylalanine decarboxylase activity, and taking into account the very high Km that enzyme had for tryptophan (13 mM), they were not sure whether tryptophan decarboxylation in that organism was a result of a distinct enzyme or an activity of aromatic L-amino acid decarboxylase (EC 4.1.1.28). 

Perley and Stowe [PMID 4960870] demonstrated production of tryptamine from tryptophan by Bacillus cereus strain KVT. The enzyme required pyridoxal phosphate as a cofactor, and had an optimum pH of 8.0. Buki et al [PMID 4036551] isolated and partially purified a tryptophan decarboxylase from another Bacillus strain. 

Nakazawa et al detected an aromatic L-amino acid decarboxylase in several bacterial species, which was highly active against tryptophan, forming tryptamine [PMID 4441405]. The highest activity was detected in several Micrococcus species. The carboxylase was produced constitutively, but was repressed by high concentrations of tryptamine. 

It has been suggested that the soil bacterium Azospirillum brasilense, which lives in association with the roots of grasses and cereals, possesses a pathway for the production of IAA from tryptophan via tryptamine [PMID 11129057]. The organism was able to convert tryptamine, which was added to the growth medium, to IAA, but no enzyme has been identified.
